Organism: Pseudomonas aeruginosa PAO1
General function: Involved in carboxyl- or carbamoyltransferase activity
Specific function: Carbamoyl phosphate + L-aspartate = phosphate + N-carbamoyl-L-aspartate

Metabolites
Carbamoylphosphate; Hydrogen ion; Inorganic phosphate; L-Aspartic acid; N-carbamoyl-L-aspartate; Phosphate; Ureidosuccinic acid

Gene Ontology
Function: amino acid binding; aspartate carbamoyltransferase activity; binding; carboxyl- or carbamoyltransferase activity; carboxylic acid binding; catalytic activity; transferase activity; transferase activity, transferring one-carbon groups
Process: 'de novo' pyrimidine base biosynthetic process; cellular amino acid and derivative metabolic process; cellular amino acid metabolic process; cellular aromatic compound metabolic process; cellular metabolic process; metabolic process; nucleobase metabolic process; pyrimidine base biosynthetic process; pyrimidine base metabolic process

Protein: Aspartate carbamoyltransferase catalytic chain (pyrB, PA0402); also called Aspartate transcarbamylase, ATCase